Caption: Highly simplified diagram of nuclear-organellar communication in an epidermal pavement cell in plants. An example of retrograde regulation involving epidermal sensory plastids and mitochondria is shown in the SAL1–3′-phosphoadenisine-5′-phosphate (SAL1-PAP) pathway. Anterograde signaling is depicted by red dashed arrows, emanating from components linked to the growth-stress network represented by TARGET of RAPAMYCIN (TOR), SnRK1/2 and associated components. MSH1, shown within the sensory plastid, is suppressed by environmental stress and its depletion can induce organellar genome changes that are postulated to trigger plastid-nuclear signaling. ROS, reactive oxygen species; PEP, phosphoenolpyruvate.
Paper: A new take on organelle-mediated stress sensing in plants. Isaac J. Dopp, et al. New Phytol. ;230(6):2148-2153. PMC8214450, F1
Pathway figure: New take on organelle-mediated stress sensing in plants
